Data on one enzyme class from the literature (BRENDA)
Reaction and mechanism in Escherichia coli: 2 ATP = diadenosine 5',5''''-P1,P4-tetraphosphate + diphosphate (overall reaction. LysU possesses a dual catalytic activity, initially producing 5,5-P1,P4-tetraphosphate from ATP, before converting that tetraphosphate to a triphosphate (diadenosine 5,5-P1,P3-triphosphate (Ap3A) synthase activity). It is shown that 5,5-P1,P3-triphosphate formation requires (1) that the second step of 5,5-P1,P4-tetraphosphate formation is slightly reversible, leading to a reappearance of adenylate intermediate, and (2) that phosphate is present to trap the intermediate. 5,5-P1,P3-triphosphate forms readily from 5,5-P1,P4-tetraphosphate in the presence of phosphate-based adenylate traps via a reverse-trap mechanism (5,5-P1,P4-tetraphosphate + diphosphate= 5,5-P1,P3-triphosphate + phosphate)) [Wright 2006]
Substrates and products in Escherichia coli: ATP + ATP -> P1,P4-bis(5'-adenosyl)tetraphosphate + diphosphate [Wright 2006]
Metals and ions in Escherichia coli: Mg2+ [Wright 2006]; Zn2+ [Wright 2006]
KM in Escherichia coli: 4 mM for ATP (phosphorylated LysU, kinetic constants derived from lysyl-adenylate, enzyme-coupled assay) [Wright 2006]; 6 mM for ATP (phosphorylated LysU, kinetic constants derived from 1H-NMR 5,5-P1,P4-tetraphosphate synthesis) [Wright 2006]; 7 mM for ATP (unphosphorylated LysU, kinetic constants derived from 1H-NMR 5,5-P1,P4-tetraphosphate synthesis) [Wright 2006]; 9.6 mM for ATP (unphosphorylated LysU, kinetic constants derived from lysyl-adenylate, enzyme-coupled assay) [Wright 2006]
kcat in Escherichia coli: 2 s-1 for ATP (phosphorylated LysU, kinetic constants derived from 1H-NMR 5,5-P1,P4-tetraphosphate synthesis) [Wright 2006]; 2.7 s-1 for ATP (unphosphorylated LysU, kinetic constants derived from 1H-NMR 5,5-P1,P4-tetraphosphate synthesis) [Wright 2006]; 12.2 s-1 for ATP (phosphorylated LysU, kinetic constants derived from lysyl-adenylate, enzyme-coupled assay) [Wright 2006]; 16 s-1 for ATP (unphosphorylated LysU, kinetic constants derived from lysyl-adenylate, enzyme-coupled assay) [Wright 2006]
Post-translational modification in Escherichia coli: phosphoprotein (phosphorylated LysU is significantly more stable than nonphosphorylated LysU) [Wright 2006]
pH optimum in Escherichia coli: 7.8 (assay at) [Wright 2006]
Temperature optimum in Escherichia coli: 37 °C (assy at) [Wright 2006]
Stability in Escherichia coli: phosphorylated LysU is able to retain activity (70% activity after 7 days) for significantly longer after storage at 4°C than unphosphorylated LysU (30% activity after 7 days), suggesting that phosphorylated LysU is significantly more stable than nonphosphorylated LysU. [Wright 2006]
Natural substrates and products in Cricetulus griseus: 2 ATP -> diadenosine 5',5'''-P1,P4-tetraphosphate + diphosphate (the enzyme synthesizes Ap4A by transfer of AMP from the enzyme-adenylate intermediate to an ATP acceptor) [Marriott 2015]
Inhibitors (-) in Cricetulus griseus: 2-[(3,5-dibromo-4-methylphenyl)amino]-N'-[(E)-(2-hydroxy-5-nitrophenyl)methylidene]acetohydrazide (the Lig III inhibitor L67 leads to a 5fold increase in Ap4A, suggesting that Lig III may synthesize Ap4A in vivo when prevented from associating with DNA even in the absence of DNA damage) [Marriott 2015]; DNA (the enzyme activity is inhibited by DNA-binding) [Marriott 2015]; the Lig I-specific inhibitor L82, which prevents DNA-binding but not adenylation activity, causes only a slight, 1.3fold increase in the level of Ap4A in AA8 cells treated for 18 h [Marriott 2015]
Function in Cricetulus griseus: malfunction (deletion of Lig I (PFL13) causes only a slight, 1.6fold increase in background Ap4A but has no effect on the level reached after treatment with MMC, indicating that Lig I cannot be responsible for the MMC-induced increase in Ap4A. Lig III, cf. EC 6.5.1.1, is the most likely, if not sole ligase, contributing to MMC-enhanced Ap4A synthesis. Normal NUDT2 expression does appear to limit the extent of Ap4A accumulation after DNA damage, but suppression of the activity of a hydrolytic activity such as the NUDT2 Ap4A hydrolase does not seem to be reponsible for Ap4A increase after DNA damage) [Marriott 2015]; metabolism (no significant difference in the activity of NUDT2 between AA8 cells when cell extracts are assayed for NUDT2 activity in the 16-20 kDa region or when AA8 cells are treated with MMC) [Marriott 2015]; physiological function (non-cytotoxic doses of certain DNA damaging agents increase diadenosine 5',5'''-P1,P4-tetraphosphate, Ap4A, to concentrations that can inhibit the initiation of DNA replication in a mammalian cell-free system and provide some pointers to the mechanism underlying this increase and its function. Accumulation occurs in vivo of ADP-ribosylated derivatives of Ap4A in response to DNA damage. Lig III is the most likely, if not sole ligase, contributing to MMC-enhanced Ap4A synthesis. Lig III-mediated Ap4A synthesis in response to an increased level of unrepaired strand breaks in APTX-deficient cells) [Marriott 2015]
Expression in Cricetulus griseus: up-regulated (stress-induced increases inAp4A by DNA addition. Lig III-mediated Ap4A synthesis in response to an increased level of unrepaired strand breaks in APTX-deficient cells) [Marriott 2015]
Source tissue in Cricetulus griseus: CHO-AA8 cell [Marriott 2015]; EM-9 cell [Marriott 2015]

Enzyme: EC 2.7.99.B1: diadenosine 5',5''''-P1,P4-tetraphosphate synthase (diphosphate-forming).
Protein in Escherichia coli: studied in [Wright 2006]
Names used in Escherichia coli: diadenosine 5',5''''-P1,P4-tetraphosphate synthase (diphosphate-forming) [Wright 2006]; LysU [Wright 2006]
Protein in Cricetulus griseus: studied in [Marriott 2015]
Names used in Cricetulus griseus: LigIII [Marriott 2015]

References:
[Wright 2006] Wright, M.; Boonyalai, N.; Tanner, J.A.; Hindley, A.D.; Miller, A.D. The duality of LysU, a catalyst for both Ap4A and Ap3A formation (2006), FEBS J., 273, 3534-3544.
[Marriott 2015] Marriott, A.; Copeland, N.; Cunningham, R.; Wilkinson, M.; McLennan, A.; Jones, N. Diadenosine 5',5'''-P1,P4-tetraphosphate (Ap4A) is synthesized in response to DNA damage and inhibits the initiation of DNA replication (2015), DNA Repair, 33, 90-100.